Type: synthetic organic

Targets:
OX1 receptor [HCRTR1] (antagonist; pKB 5.0; human; PMID 21679703)
OX1 receptor [HCRTR1] (antagonist; pKB 5.5; human; PMID 15261275)
OX1 receptor [HCRTR1] (antagonist; pKi 5.3-5.8; human; PMID 15261275)
OX2 receptor [HCRTR2] (antagonist; pKB 8.3; human; PMID 15261275)
OX2 receptor [HCRTR2] (antagonist; pKB 7.7; human; PMID 21679703)
OX2 receptor [HCRTR2] (antagonist, selective; pKi 7.7-8.4; human; 500–630-fold selective pro-OX2; PMID 15261275)

Ligand: JNJ-10397049